Relations of Homo sapiens ZNF628 in Comparative Toxicogenomics Database, through Pathway Commons
This database curates links between chemicals and genes. Its gene-to-gene pairs are inferred by rule, often only because both genes are linked to the same chemical, so the cited papers may not show a direct effect.

ZNF628 has its expression controlled by NOG [PMID 27188386].
ZNF628 is affected by Arsenic Trioxide [PMID 24356939]; Licochalcone B [PMID 33647349]; N(alpha)-methyl-L-tryptophan [PMID 31054353]; Resveratrol [PMID 23557933]; aflatoxin B1 [PMID 27153756]; benzo[a]pyrene [PMID 24356939, 27901495]; cisplatin [PMID 27392435]; cyclosporin A [PMID 25562108]; diazinon [PMID 24356939]; dicrotophos [PMID 28302478]; dorsomorphin [PMID 27188386]; hexachlorocyclohexane [PMID 24356939]; ochratoxin A [PMID 24356939]; ozone [PMID 35430440]; propanil [PMID 24356939]; silicon dioxide [PMID 34973136]; sirolimus [PMID 24356939]; sodium arsenite [PMID 34032870]; urethane [PMID 28818685]; valproic acid [PMID 26272509, 27188386, 29154799].